Reaction: H(+) (MNXM1) + 3-dehydroshikimate (MNXM611) + pyrroloquinoline quinol (MNXM765) = pyrroloquinoline quinone (MNXM601) + shikimate (MNXM602)
Mass and charge balanced.
Compounds:
- H(+) (MNXM1; mnx:PROTON), H, charge 1, SMILES [H+]
- 3-dehydroshikimate (MNXM611; chebi:16630), C7H7O5, charge -1, SMILES O=C([O-])C1=CC(=O)[C@@H](O)[C@H](O)C1
- pyrroloquinoline quinol (MNXM765; chebi:77660), C14H4N2O8, charge -4, SMILES O=C([O-])C1=CC2=C(O)C([O-])=C3N=C(C(=O)[O-])C=C(C(=O)[O-])C3=C2N1
- pyrroloquinoline quinone (MNXM601; chebi:58442), C14H3N2O8, charge -3, SMILES O=C([O-])C1=CC2=C(N1)C1=C(N=C(C(=O)[O-])C=C1C(=O)[O-])C(=O)C2=O
- shikimate (MNXM602; chebi:36208), C7H9O5, charge -1, SMILES O=C([O-])C1=C[C@@H](O)[C@@H](O)[C@H](O)C1

The same reaction in each source database:
- BiGG: 3-Dehydroshikimate + 2 H+ + Reduced pyrroloquinoline-quinone = Shikimate + Pyrroloquinoline-quinone
- KEGG: Shikimate + PQQ <=> 3-Dehydroshikimate + PQQH2
- ModelSEED: Pyrroloquinoline-quinone + Shikimate = PQQH2 + 3-Dehydroshikimate

Names: shikimate:pyrroloquinoline-quinone 3-oxidoreductase; Shikimate:pyrroloquinoline-quinone 3-oxidoreductase; R02415; Shikimate:pyrroloquinoline-quinone 5-oxidoreductase; shikimate dehydrogenase, pqq; quinate/shikimate dehydrogenase (quinone)
EC numbers: 1.1.5.8 (quinate/shikimate dehydrogenase (quinone)); 1.1.99.25 (Transferred entry: 1.1.5.8)
Source identifiers: BiGG QSDH, KEGG R02415, ModelSEED rxn01742
MetaNetX MNXR107490
